Organisms with evidence: Thiobacillus denitrificans, Thiobacillus thioparus, Thiocapsa roseopersicina
Source: MetaCyc
The source copy stores no step order; order and directions below are inferred from shared metabolites.

Reaction steps:
1. adenosine 5'-phosphosulfate + phosphate => sulfate + H+ + ADP (EC 2.7.7.5)
   enzyme: adenylylsulfate:phosphate adenylyltransferase [Thiobacillus denitrificans], encoded by apt (Q9LA72)
   enzyme: adenylylsulfate:phosphate adenyltransferase, gene not recorded
   enzyme: adenylylsulfate:phosophate adenylyltransferase [Arabidopsis thaliana], encoded by HINT4 (At4g16566)
2. adenosine 5'-phosphosulfate + Reduced-AprM <=> sulfite + AMP + Oxidized-AprM + 2 H+ (EC 1.8.99.2)
   enzyme: adenylylsulfate reductase, gene not recorded
3. Reduced-AprM + a menaquinone => Oxidized-AprM + a menaquinol
   enzyme: AprM:menaquinone reductase, gene not recorded

Genes (2): apt, HINT4

Pathway name: sulfite oxidation II

Identifier: PWY-5279
Pathway class: Sulfite Oxidation
Part of: superpathway of sulfur oxidation (Acidianus ambivalens)
Expected taxonomic range: Bacteria
References: PMID 2855979, 16084835, 10636864, 24030319, 10940005, 11425697, 11557133, 14484819, 4972376, 10319472, 11513876, 14651972

Summary:
General Background

Sulfite plays a key role in oxidative sulfur metabolism. It can derived from multiple sources: first, sulfite is the main intermediate in the oxidation of sulfur compounds to sulfate [PMID 11557133]. In purple sulfur bacteria such as Allochromatium vinosum, the oxidation of hydrogen sulfide and thiosulfate results in formation of intracellular sulfur globules, which are oxidized to sulfite by the Dsr system (see superpathway of sulfide oxidation (phototrophic sulfur bacteria)).

A second source for sulfite is the desulfonation of organic compounds by enzymes like EC 2.3.3.15, sulfoacetaldehyde acetyltransferase (Xsc) (see sulfoacetaldehyde degradation I).

A third source is extracellular sulfite retrieved from the environment. Free sulfite in the periplasm (which most likely exists as hydrogen sulfite) is bound to the SoxYZ protein complex in the form of [a SoxY protein]-L-cysteine-S-sulfinate. The binding acts to shield components of the periplasm from chemical reactions with sulfite, and may also be required for delivering the sulfite to a transporter that exports it into the cytoplasm for oxidation [PMID 24030319]. Some microorganisms (such as Sulfitobacter species) can use sulfite as their sole electron source [PMID 10319472].

Enzymes that catalyze the direct oxidation of sulfite to sulfate are molybdenum hydroxylases, and belong to the sulfite oxidase family, which includes both sulfite-oxidizing enzymes and plant assimilatory nitrate reductases (such as the sulfite oxidase of Arabidopsis thaliana col). The best characterized members of this family are sulfite oxidases from avian and mammalian sources. However, these enzymes differ from the bacterial enzymes in that they can use oxygen as an electron acceptor (see EC 1.8.3.1, sulfite oxidase).

Some sulfite oxidizing enzyme are located in the periplasm. The best characterized enzyme from this group is sulfite dehydrogenase (SOR) from Starkeya novella, which contains a molybdopyranopterin cofactor (see sulfite oxidation I (sulfite oxidoreductase)). Another well-characterized periplasmic enzyme is the Sox enzyme system (such as that from Paracoccus pantotrophus). It has been shown that this system can oxidize sulfite in vitro, but it is not clear whether it functions in vivo as a sulfite-oxidizing enzyme [PMID 10940005, 11425697]).

Other enzyme systems that oxidize sulfite are located in the cytoplasm. Two general mechanisms for sulfite oxidation in the cytoplasm have been described: a direct oxidation by a membrane-bound iron-sulfur molybdoprotein (this pathway) and an indirect, AMP-dependent oxidation via the intermediate adenosine 5'-phosphosulfate (APS) (see sulfite oxidation II and sulfite oxidation III) [PMID 11557133]. The direct oxidation route is much more prevalent, but the two mechanisms are present simultaneously in many organisms, including β and γ proteobacteria ( Thiobacillus thioparus, Allochromatium vinosum, Thiobacillus denitrificans, Beggiatoa), green sulfur bacteria ( Chlorobium), Gram-positive bacteria ( Sulfobacillus thermosulfidooxidans) and even archaea ( Acidianus ambivalens) [PMID 11557133].

While many organisms possess only the direct mechanism, the only examples for organisms that possess only the non-direct mechanism are found in the bacterial endosymbionts of invertebrates [Nelson95].

About This Pathway

Two variations are known for the non-direct sulfite oxidation pathway. Both variations share the same first step, the AMP-dependent oxidation of sulfite to adenosine 5'-phosphosulfate, which is catalyzed by the enzyme APS reductase. The pathways differ in the second step. In one variation the AMP moiety of APS is transferred to diphosphate by dissimilatory sulfate adenylyltransferase, generating sulfate and ATP (see sulfite oxidation III), while in the other variation (this pathway) the AMP-moiety is transfered to phosphate by the enzyme adenylylsulfate:phosphate adenylyltransferase (APAT), generating sulfate and ADP. The APS pathways can operate in both directions (see sulfate reduction IV (dissimilatory)), and were discovered originally in sulfate-reducing organisms [PMID 14484819]. When operating in sulfite oxidation mode, they result in substrate level phosphorylation, and may provide the bacteria with energy [PMID 4972376].

The oxidation of sulfite by the indirect pathways occurs in the cytoplasm. The first enzyme of both pathway, APS reductase, has been described as either a soluble enzyme, or a membrane bound enzyme. The other enzymes are soluble [PMID 11557133]. This pathway has been demonstrated in several organisms, including Thiocapsa roseopersicina [PMID 2855979], Thiobacillus thioparus and Thiobacillus denitrificans [PMID 10636864]. However, all of these organisms also contain the enzyme dissimilatory sulfate adenylyltransferase, suggesting the two variations of indirect sulfite oxidation co-exist in these organisms.
